Text mining of the figure suggests these Homo sapiens genes: DICER1, MIR152, RAD51

Caption: The proposed working mode for the miR-98-5p-Dicer1-miR-152 pathway of chemo-resistance control in ovarian cancer.
Paper: miR-98-5p contributes to cisplatin resistance in epithelial ovarian cancer by suppressing miR-152 biogenesis via targeting Dicer1. Yanan Wang, et al. Cell Death Dis. 2018 May;9(5):447. PMC5906447, F9
Pathway figure: The proposed working mode for the miR-98-5p-Dicer1-miR-152 pathway of chemo-resistance control in ovarian cancer
